cnot1, CCR4-NOT transcription complex, subunit 1 (Danio rerio)
============================================================

Lipid-related gene in the LIPID MAPS Proteome Database (LMP011868). Gene ID 448949. UniProt A1A5H6.

Synonyms: kiaa1007l; cdc39-like; im:7141761; wu:fc58h04; zgc:152902
Alternate names: CCR4-NOT transcription complex subunit 1; CCR4-associated factor 1
Function: Scaffolding component of the CCR4-NOT complex which is one of the major cellular mRNA deadenylases and is linked to various cellular processes including bulk mRNA degradation, miRNA- mediated repression, translational repression during translational initiation and general transcription regulation. Additional complex functions may be a consequence of its influence on mRNA expression. Its scaffolding function implies its interaction with the catalytic complex module and diverse RNA-binding proteins mediating the complex recruitment to selected mRNA 3'UTRs. Acts as a transcriptional repressor. Represses the ligand-dependent transcriptional activation by nuclear receptors (By similarity). {ECO:0000250}.
Similarity: Belongs to the CNOT1 family. {ECO:0000305}.
Subcellular Location: Cytoplasm {ECO:0000250}. Nucleus {ECO:0000250}.
Subunit: Component of the CCR4-NOT complex. {ECO:0000250}.
KEGG pathways: RNA degradation
GO function: estrogen receptor binding (ISS); retinoic acid receptor binding (ISS)
GO process: gene silencing by RNA (IEA); negative regulation of intracellular estrogen receptor signaling pathway (ISS); negative regulation of retinoic acid receptor signaling pathway (ISS); negative regulation of transcription from RNA polymerase II promoter (ISS); positive regulation of cytoplasmic mRNA processing body assembly (ISS); positive regulation of nuclear-transcribed mRNA catabolic process, deadenylation-dependent decay (ISS); positive regulation of nuclear-transcribed mRNA poly(A) tail shortening (ISS); regulation of translation (IEA); transcription, DNA-templated (IEA)
GO component: CCR4-NOT complex (ISS); cytoplasmic mRNA processing body (ISS); nucleus (IEA)
Domains: CCR4-Not complex component, Not1, C-terminal; CCR4-Not complex, Not1 subunit, domain of unknown function DUF3819